Regulator: ketotifen
Type: chemical
Organism: Homo sapiens
Identifier: CHEBI:92511

Targets:
1. ketotifen (chemical) down-regulates the activity of HRH1 by chemical inhibition. PMID 18446005